Organism: Helicobacter acinonychis (strain Sheeba)

Sub-pathway: CO(2) and NH(3) from urea (urease route)
Step 1 of 1: Urease subunit alpha, gene ureA (Hac_1532), UniProt Q17VS7, EC 3.5.1.5
  urea + 2 H2O + H(+) = hydrogencarbonate + 2 NH4(+) [RHEA:20557]
  Location: Cytoplasm
  Evidence for the pathway: by sequence model

Pathway: urea degradation (nitrogen metabolism) in Helicobacter acinonychis (strain Sheeba).
